EGF-containing fibulin-like extracellular matrix protein 2
KEGG ortholog K19866
Symbol: EFEMP2

[Diseases]
  Cutis laxa (H00557)

[Functional classification]
  KEGG Orthology (KO) > Brite Hierarchies > Protein families: signaling and cellular processes > Exosome
  KEGG Orthology (KO) > Brite Hierarchies > Protein families: signaling and cellular processes > Domain-containing proteins not elsewhere classified
  Exosome > Exosomal proteins > Exosomal proteins of other body fluids (saliva and urine)
  Domain-containing proteins not elsewhere classified > EGF-like domain-containing proteins > hEGF / cEGF domain-containing proteins

[Genes in model organisms]
  Homo sapiens (human): EFEMP2
  Mus musculus (house mouse): Efemp2
  Rattus norvegicus (rat): Efemp2
  Danio rerio (zebrafish): efemp2a, efemp2b

[Cross-references]
  GO: 0005201

[References]
  Giltay R et al. Sequence, recombinant expression and tissue localization of two novel extracellular matrix proteins, fibulin-3 and fibulin-4. Matrix Biol 18:469-80 (1999) doi:10.1016/S0945-053X(99)00038-4
  Chen Q et al. Fibulin-4 regulates expression of the tropoelastin gene and consequent elastic-fibre formation by human fibroblasts. Biochem J 423:79-89 (2009) doi:10.1042/BJ20090993
